Regulated entity: HAPLN1
Type: protein
Organism: Homo sapiens
Identifier: P10915
Protein name: Hyaluronan and proteoglycan link protein 1

Curated causal relations that act on it:
1. MMP10 (Stromelysin-2) destabilizes HAPLN1 by cleavage at His31 (LDHDRAIhIQAENGP), Leu40 (QAENGPHlLVEAEQA).
  Evidence (PMID 7694569; in vitro): Matrix metalloproteinases cleave at two distinct sites on human cartilage link protein. Sequencing studies of modified link protein components revealed that stromelysins-1 and -2, gelatinases A and B and collagenase cleaved specifically between His16 and Ile17, and matrilysin, stromelysin-2 and gelatinase A cleaved between Leu25 and Leu26. Based on previously determined in situ cleavage sites it is evident that matrix metalloproteinases are not solely responsible for the accumulation of link protein degradation products in adult human cartilage, indicating that additional proteolytic agents are involved in the normal catabolism of human cartilage matrix.
2. MMP2 (72 kDa type IV collagenase) destabilizes HAPLN1 by cleavage at Leu40 (QAENGPHlLVEAEQA), His31 (LDHDRAIhIQAENGP).
  Evidence (PMID 7694569; in vitro): Matrix metalloproteinases cleave at two distinct sites on human cartilage link protein. Sequencing studies of modified link protein components revealed that stromelysins-1 and -2, gelatinases A and B and collagenase cleaved specifically between His16 and Ile17, and matrilysin, stromelysin-2 and gelatinase A cleaved between Leu25 and Leu26. Based on previously determined in situ cleavage sites it is evident that matrix metalloproteinases are not solely responsible for the accumulation of link protein degradation products in adult human cartilage, indicating that additional proteolytic agents are involved in the normal catabolism of human cartilage matrix.
3. MMP3 (Stromelysin-1) destabilizes HAPLN1 by cleavage at His31 (LDHDRAIhIQAENGP).
  Evidence (PMID 7694569; in vitro): Matrix metalloproteinases cleave at two distinct sites on human cartilage link protein. Sequencing studies of modified link protein components revealed that stromelysins-1 and -2, gelatinases A and B and collagenase cleaved specifically between His16 and Ile17, and matrilysin, stromelysin-2 and gelatinase A cleaved between Leu25 and Leu26. Based on previously determined in situ cleavage sites it is evident that matrix metalloproteinases are not solely responsible for the accumulation of link protein degradation products in adult human cartilage, indicating that additional proteolytic agents are involved in the normal catabolism of human cartilage matrix.
4. MMP7 (Matrilysin) destabilizes HAPLN1 by cleavage at Leu40 (QAENGPHlLVEAEQA).
  Evidence (PMID 7694569; in vitro): Matrix metalloproteinases cleave at two distinct sites on human cartilage link protein. Sequencing studies of modified link protein components revealed that stromelysins-1 and -2, gelatinases A and B and collagenase cleaved specifically between His16 and Ile17, and matrilysin, stromelysin-2 and gelatinase A cleaved between Leu25 and Leu26. Based on previously determined in situ cleavage sites it is evident that matrix metalloproteinases are not solely responsible for the accumulation of link protein degradation products in adult human cartilage, indicating that additional proteolytic agents are involved in the normal catabolism of human cartilage matrix.
5. MMP9 (Matrix metalloproteinase-9) destabilizes HAPLN1 by cleavage at His31 (LDHDRAIhIQAENGP).
  Evidence (PMID 7694569; in vitro): Matrix metalloproteinases cleave at two distinct sites on human cartilage link protein. Sequencing studies of modified link protein components revealed that stromelysins-1 and -2, gelatinases A and B and collagenase cleaved specifically between His16 and Ile17, and matrilysin, stromelysin-2 and gelatinase A cleaved between Leu25 and Leu26. Based on previously determined in situ cleavage sites it is evident that matrix metalloproteinases are not solely responsible for the accumulation of link protein degradation products in adult human cartilage, indicating that additional proteolytic agents are involved in the normal catabolism of human cartilage matrix.